A lipid-related gene of Macaca mulatta (LIPID MAPS Proteome Database).

The entry described above is Mmd, monocyte to macrophage differentiation-associated (Macaca mulatta).